11-deoxycorticosterone (Homo sapiens): relations recorded in Recon X
Pathway Commons derived these pairs by rule from the database's reactions. Any PMIDs belong to those reactions, and may not test the pair.

11-deoxycorticosterone is produced from progesterone [PMID 3038528, 3487786, 16541276, 18381579, 18381580].
11-deoxycorticosterone is used to produce aldosterone [PMID 1741400]; corticosterone [PMID 1741400, 2592361].